MNXR162440: Transport of Quinolinic Acid

Reaction: quinolinate [side 1] + sulfate [side 2] = quinolinate [side 2] + sulfate [side 1]
Mass and charge balanced. Transport between compartments.
Compounds:
- quinolinate (MNXM555; chebi:29959), C7H3NO4, charge -2, SMILES O=C([O-])C1=CC=CN=C1C(=O)[O-]
- sulfate (MNXM58; chebi:16189), O4S, charge -2, SMILES O=S(=O)([O-])[O-]

The same reaction in each source database:
- BiGG QULNtr (Transport of Quinolinic Acid): Quinolinate [cytosol] + Sulfate [extracellular] = Sulfate [cytosol] + Quinolinate [extracellular]
- VMH QULNtr: sulfate [cytosol] + quinolinate(2-) [extracellular] => quinolinate(2-) [cytosol] + sulfate [extracellular]
